7,8-dihydroneopterin triphosphate biosynthesis in Pyrobaculum aerophilum (strain ATCC 51768 / DSM 7523 / JCM 9630 / CIP 104966 / NBRC 100827 / IM2)

Class: Cofactor biosynthesis

Sub-pathway: 7,8-dihydroneopterin triphosphate from GTP
Step 1 of 1: GTP cyclohydrolase 1, gene folE (PAE1588), UniProt Q8ZWW5, EC 3.5.4.16
  GTP + H2O = 7,8-dihydroneopterin 3'-triphosphate + formate + H(+) [RHEA:17473]
  Evidence for the pathway: by sequence model
